MNXR133681: hexokinase

Reaction: 6-Aminoglucose + ATP = 6-Aminoglucose 6-phosphate + ADP
Not balanced or not checked.
Compounds:
- 6-Aminoglucose (MNXM166616; sabiorkM:22798), C6H13NO6, charge 0, SMILES NC(O)[C@@H](O)[C@@H](O)[C@H](O)[C@@H](O)C=O
- ATP (MNXM3; chebi:30616), C10H12N5O13P3, charge -4, SMILES NC1=NC=NC2=C1N=CN2[C@@H]1O[C@H](COP(=O)([O-])OP(=O)([O-])OP(=O)([O-])[O-])[C@@H](O)[C@H]1O
- 6-Aminoglucose 6-phosphate (MNXM166617; sabiorkM:22800)
- ADP (MNXM40333; chebi:456216), C10H12N5O10P2, charge -3, SMILES NC1=NC=NC2=C1N=CN2[C@@H]1O[C@H](COP(=O)([O-])OP(=O)([O-])[O-])[C@@H](O)[C@H]1O
EC numbers: 2.7.1.1 (hexokinase)

The same reaction in each source database:
- SABIO-RK 8097: ATP + 6-Aminoglucose = ADP + 6-Aminoglucose 6-phosphate
